Pathway figure: Sexual Dimorphism of Skeletal Muscle in a Mouse Model of Breast Cancer: A Functional and Molecular Analysis
Paper: Sexual Dimorphism of Skeletal Muscle in a Mouse Model of Breast Cancer: A Functional and Molecular Analysis. Lauren E. Rentz, et al. Int J Mol Sci. 2023 Jul;24(14):11669. PMC10380440, F3
Text mining of the figure suggests these Homo sapiens genes: CANX, IFNG, TNF, CUTA, CALR, CTSB, AFP, TAPBP, CD4

Caption: (A,B) Differential pathway expression of antigen processing and presentation. Figure modified from KEGG graphs rendered using Pathview. (A) Differential expression in female tumor mice compared to female controls. (B) Differential expression in male tumor mice compared to male controls. RNA sequencing was performed using n = 5 mice per sample group.
